Petroleum diesel, biodiesel, and ethanol
Modifications of the metabolic pathways of lipid and triacylglycerol production in microalgae. Wei-Luen Yu, et al. Microb Cell Fact. 2011;10:91-91. PMC3234195, F1

The general scheme of plant lipid biosynthetic pathway and representative chemical structures of petroleum diesel, biodiesel, and ethanol. AT = acetyltransferase, MAT = malonyl-CoA acetyltransferase, ACP = acyl carrier protein, KAS = ketoacyl synthase, FAS = fatty acid biosynthesis, KR = ketoreductase, DH = dehydratase, ER = enoyl reductase, GPDH = glycerol-3-phosphate dehydrogenase, GPAT = glycerol-3-phosphate acyltransferase, LPAAT = lysophosphatidic acid acyltransferase, PAP = phosphatidic acid phosphatase, DAGAT = diacylglycerol acyltransferase, ACS = acetyl-CoA synthetase, DGTA = diacylglyceryl hydroxymethyltrimethyl-β-alanine, CPT = carnitine palmitoyl transferase, PDAT = phospholipid diacylglycerol acyltransferase, LPCAT = lysophosphatidylcholine acyltransferase.

Possible Homo sapiens genes, matched automatically to the figure's text: DES, LPA, PC, MAG
